Pathway figure: Differential activation of the cGAS-STING pathway during progeroid laminopathy and aging
Paper: Sterile inflammation in laminopathies. Rafael Cancado de Faria, et al. Eur J Cell Biol. 2025 Dec;104(4). PMC13249109, F3
Text mining of the figure suggests these Homo sapiens genes: TBK1, IRF3, CGAS, IL1B, IL6

Caption: Differential activation of the cGAS-STING pathway during progeroid laminopathy and aging. In a normal young cell, the accumulation of cytosolic DNA activates the canonical cGAS-STING pathway. This canonical activation involves the synthesis of cGAMP by cGAS, which subsequently binds to STING. Upon activation, STING translocates to the Golgi apparatus, where it forms a complex with TBK1-IRF3 or IKK-NFκB. These complexes undergo phosphorylation, leading to the translocation of IRF3 and NFκB to the nucleus, where they drive the transcription of pro-inflammatory molecules. During aging and laminopathic aging (HGPS), cells progressively lose their capacity to activate the canonical cGAS-STING pathway, despite the accumulation of cytosolic DNA. In aging and HGPS, cGAS and STING continue to promote sterile inflammation but via a non-canonical cGAS-STING pathway. This alternative signaling mode does not rely on robust cGAMP synthesis, STING phosphorylation, or its trafficking to the Golgi. In contrast, STING remains predominantly associated with the endoplasmic reticulum and the nuclear envelope, while also becoming enriched at chromatin sites in aged and progeroid cells. Notably, activation of vitamin D receptor (VDR) signaling by calcitriol treatment has been shown to enhance the ability of aged and progeroid cells to activate the canonical cGAS-STING pathway in response to synthetic DNA. Concurrently, VDR signaling suppresses inflammation driven by the non-canonical cGAS-STING pathway, thereby mitigating chronic inflammatory responses associated with cellular aging
